# 2-oxo-hept-3-ene-1,7-dioate hydratase (hpcG, PA4127); also called hpaH

Organism: Pseudomonas aeruginosa PAO1
Location: Cytoplasmic
General function: carbon utilization, cellular catabolic process, metabolic process, aromatic compound catabolic process
Specific function: catalytic activity